# Scgb1a1
Organism: Rattus norvegicus
Protein name: Uteroglobin

Receptors in cell-cell communication lists:
Cubn (Cubilin): listed by ConnectomeDB2025; PMID 11278724
Lcn1: listed by ConnectomeDB2025; inferred from the human pair; PMID 16423471
Lrp2 (Low-density lipoprotein receptor-related protein 2): listed by ConnectomeDB2025; inferred from the human pair; PMID 11278724